Glutathione Metabolism II (SMP0001941, PW001927)

Organism: Escherichia coli
Category: Metabolite Pathway / Metabolic

Description
The biosynthesis of glutathione starts with the introduction of L-glutamic acid through either a glutamate:sodium symporter, glutamate / aspartate : H+ symporter GltP or a glutamate / aspartate ABC transporter. Once in the cytoplasm, L-glutamice acid reacts with L-cysteine through an ATP glutamate-cysteine ligase resulting in gamma-glutamylcysteine. This compound reacts which Glycine through an ATP driven glutathione synthetase thus catabolizing Glutathione. This compound is metabolized through a spontaneous reaction with an oxidized glutaredoxin resulting in a reduced glutaredoxin and an oxidized glutathione. This compound is reduced by a NADPH glutathione reductase resulting in a glutathione. Glutathione can then be degraded into various different glutathione containg compounds by reacting with a napthalene through a glutathione S-transferase

Steps
1. Transport: Hydrogen Ion [Periplasmic Space] + Glycine [Periplasmic Space] => Glycine [Cytosol] + Hydrogen Ion [Cytosol]; transporter: D-serine/D-alanine/glycine transporter (cycA)
2. Transport: Sodium [Periplasmic Space] + L-Glutamic acid [Periplasmic Space] => Sodium [Cytosol] + L-Glutamic acid [Cytosol]; transporter: Sodium/glutamate symport carrier protein (gltS)
3. Transport: Hydrogen Ion [Periplasmic Space] + L-Glutamic acid [Periplasmic Space] => Hydrogen Ion [Cytosol] + L-Glutamic acid [Cytosol]; transporter: Proton glutamate symport protein (gltP)
4. L-Glutamic acid [Periplasmic Space] + Adenosine triphosphate [Cytosol] + Water [Cytosol] => Adenosine diphosphate [Cytosol] + Phosphate [Cytosol] + Hydrogen Ion [Cytosol] + L-Glutamic acid [Cytosol]; catalyst: glutamate / aspartate ABC transporter (gltK, gltL, gltI, gltJ) in Inner Membrane
5. L-Glutamic acid + L-Cysteine + Adenosine triphosphate => Adenosine diphosphate + γ-Glutamylcysteine + Hydrogen Ion + Phosphate; catalyst: Glutamate--cysteine ligase (gshA); EC 6.3.2.2
6. γ-Glutamylcysteine + Glycine + Adenosine triphosphate => Adenosine diphosphate + Hydrogen Ion + Phosphate + Glutathione; catalyst: glutathione synthetase (gshB); EC 6.3.2.3
7. 2,2-Dichloroacetaldehyde + Glutathione => S-(Formylmethyl)glutathione; catalyst: Glutathione S-transferase (gstA)
8. 1-Nitronaphthalene-7,8-oxide + Glutathione => 1-Nitro-7-hydroxy-8-glutathionyl-7,8-dihydronaphthalene; catalyst: Glutathione S-transferase (gstA)
9. 1-Nitronaphthalene-7,8-oxide + Glutathione => 1-Nitro-7-glutathionyl-8-hydroxy-7,8-dihydronaphthalene; catalyst: Glutathione S-transferase (gstA)
10. 1-Nitronaphthalene-5,6-oxide + Glutathione => 1-Nitro-5-glutathionyl-6-hydroxy-5,6-dihydronaphthalene; catalyst: Glutathione S-transferase (gstA)
11. 1-Nitronaphthalene-5,6-oxide + Glutathione => 1-Nitro-5-hydroxy-6-glutathionyl-5,6-dihydronaphthalene; catalyst: Glutathione S-transferase (gstA)
12. an oxidized glutaredoxin + 2 Glutathione => a reduced glutaredoxin + Oxidized glutathione; spontaneous
13. Hydrogen Ion + Oxidized glutathione + NADPH => NADP + 2 Glutathione; catalyst: glutathione reductase (gor); EC 1.8.1.7

Proteins
Glutathione S-transferase (gstA, P0A9D2); Proton glutamate symport protein (gltP, P21345); Glutamate--cysteine ligase (gshA, P0A6W9); Glutamate/aspartate transport ATP-binding protein gltL (gltL, P0AAG3); Glutamate/aspartate periplasmic-binding protein (gltI, P37902); Glutathione synthetase (gshB, P04425); Glutathione reductase (gor, P06715); D-serine/D-alanine/glycine transporter (cycA, P0AAE1); Sodium/glutamate symport carrier protein (gltS, P0AER8); Glutamate/aspartate transport system permease protein gltK (gltK, P0AER5); Glutamate/aspartate transport system permease protein gltJ (gltJ, P0AER3); an oxidized glutaredoxin

Metabolites
1-Nitro-5-glutathionyl-6-hydroxy-5,6-dihydronaphthalene; 1-Nitro-5-hydroxy-6-glutathionyl-5,6-dihydronaphthalene; 1-Nitro-7-glutathionyl-8-hydroxy-7,8-dihydronaphthalene; 1-Nitro-7-hydroxy-8-glutathionyl-7,8-dihydronaphthalene; 1-Nitronaphthalene-5,6-oxide; 1-Nitronaphthalene-7,8-oxide; 2,2-Dichloroacetaldehyde; Adenosine diphosphate; Adenosine triphosphate; Glutathione; Glycine; Hydrogen Ion; L-Cysteine; L-Glutamic acid; NADP; NADPH; Oxidized glutathione; Phosphate; S-(Formylmethyl)glutathione; Sodium; Water; a reduced glutaredoxin; γ-Glutamylcysteine

References
PMID 238647, PMID 17659286, PMID 2872655, PMID 9205837, PMID 9278503, PMID 6393055, PMID 16738553, PMID 3521741, PMID 8041620, PMID 8905232, PMID 2254324, PMID 2017136, PMID 2537813, PMID 1551855, PMID 1971622